MIBiG BGC0001106: oxazolomycin

Organism: Streptomyces albus (NCBI taxon 1888)
Biosynthetic class: NRPS, Type I; PKS
Locus: EF552687.1, positions 12964-97799. Evidence linking the locus to the compound: Heterologous expression; Knock-out studies
Annotation: completeness unknown, quality questionable.

Compounds
oxazolomycin: C35H49N3O9, 655.3469 Da; SMILES COC(CC(C)C(O)\C=C\C=C\CNC(=O)C(C)(C)C(O)C(\C)=C\C=C\C=C\CC1=CN=CO1)C1(O)C(C)C(=O)N(C)C11COC1=O; bioactivity: cytotoxic, antiviral; structure evidence: NMR; database ids npatlas:NPA012324

Genes, in cluster order
ozmA (ABS90465.1; 482 aa, + strand): transmembrane efflux protein. predicted role: transport
ozmB (ABA39082.2; 366 aa, - strand): glyceroyl transferase/phosphatase. predicted role: biosynthetic, additional; domain order FkbH
ozmC (ABS90466.1; 325 aa, - strand): OzmC. predicted role: biosynthetic, additional
ozmD (ABA39084.2; 366 aa, - strand): acyl ACP dehydrogenase. predicted role: biosynthetic, additional; domains Acyl-CoA_dh_N, Acyl-CoA_dh_M, Acyl-CoA_dh_1
ozmE (ABS90467.1; 93 aa, - strand): acyl carrier protein. predicted role: biosynthetic, additional; domain order PP-binding
ozmF (ABS90468.1; 221 aa, - strand): o-methyltransferase. predicted role: biosynthetic, additional; domains Methyltransf_3, PCMT
ozmG (ABS90469.1; 287 aa, - strand): glyceroyl ACP dehydrogenase. predicted role: biosynthetic, additional
ozmH (ABS90470.1; 7737 aa, + strand): NRPS/PKS. predicted role: biosynthetic; domain order PKS_KS(Trans-AT-KS) - PKS_DHt - PKS_KR - cMT - PP-binding - Condensation_LCL - AMP-binding - ACP - PKS_KS(Trans-AT-KS) - Trans-AT_docking - PKS_DH2 - PKS_KR - PKS_PP - PKS_KS(Trans-AT-KS) - PKS_DH - ACP - cMT - PKS_KR - ACP - PKS_KS(Trans-AT-KS) - PKS_KS(Trans-AT-KS) - PKS_DHt - PKS_KR - ACP
ozmJ (ABS90471.1; 2926 aa, + strand): PKS type I. predicted role: biosynthetic; domain order PKS_KS(Trans-AT-KS) - Trans-AT_docking - PKS_PP - PKS_KS(Trans-AT-KS) - Trans-AT_docking - PKS_DH - PKS_ER - PKS_KR - PKS_PP - oMT
ozmK (ABS90472.1; 1202 aa, + strand): PKS. predicted role: biosynthetic; domain order ACP - PKS_KS(Trans-AT-KS) - Trans-AT_docking - cMT - PCP
ozmL (ABS90473.1; 1993 aa, + strand): NRPS. predicted role: biosynthetic; domain order Condensation_LCL - AMP-binding - nMT - PCP - Condensation_DCL
ozmM (ABS90474.1; 1039 aa, + strand): malonyl CoA-ACP transferase. predicted role: biosynthetic; domain order PKS_AT - PKS_AT
ozmN (ABS90475.1; 4971 aa, + strand): PKS. predicted role: biosynthetic; domain order PKS_KS(Hybrid-KS) - PKS_DHt - PKS_DH2 - PKS_KR - PKS_PP - PKS_KS(Trans-AT-KS) - PKS_DH2 - PKS_KR - PKS_PP - PKS_KS(Trans-AT-KS) - Trans-AT_docking - PKS_DH2 - PKS_KR - cMT - PKS_PP
ozmO (ABS90476.1; 1196 aa, + strand): NRPS. predicted role: biosynthetic; domain order AMP-binding - PCP
ozmP (ABS90477.1; 382 aa, + strand): OzmP
ozmQ (ABS90478.1; 842 aa, + strand): PKS. predicted role: biosynthetic; domain order PKS_KS(Hybrid-KS) - PKS_PP
ozmR (ABS90479.1; 308 aa, - strand): transcriptional regulator. predicted role: regulatory
ozmS (ABS90480.1; 214 aa, + strand): membrane protein
ozmT (ABS90481.1; 439 aa, - strand): threonyl-tRNA synthetase. predicted role: other
ozmU (ABS90482.1; 929 aa, - strand): transcriptional activator. predicted role: regulatory
ozmV (ABS90483.1; 445 aa, + strand): cytochrome P450. predicted role: biosynthetic, additional; domains p450
ozmW (ABS90484.1; 221 aa, + strand): putative hydroxylase. predicted role: biosynthetic, additional

References: PMID 16707707